DUMP biosynthesis in Paracidovorax citrulli (strain AAC00-1) (Acidovorax citrulli)

Class: Pyrimidine metabolism

Sub-pathway: dUMP from dCTP (dUTP route)
Step 1 of 2: dCTP deaminase, gene dcd (Aave_1144), UniProt A1TL98, EC 3.5.4.13
  dCTP + H2O + H(+) = dUTP + NH4(+) [RHEA:22680]
  Evidence for the pathway: by sequence model
